enabled by GRR1 Scer
GO-CAM causal activity model. Organism: Saccharomyces cerevisiae S288C.
Gene products: GRR1, SSN2, SSN8

Activities:
1. ubiquitin-protein transferase activity, enabled by GRR1 [direct assay: PMID 10213692]
   part of: SCF-dependent proteasomal ubiquitin-dependent protein catabolic process (part of cellular response to oxidative stress; input SSN2) [PMID 29212878]
2. cyclin binding, enabled by SSN2 [direct assay: PMID 29212878]
   input: SSN8 [PMID 29212878]